A drug

Properties
  Formula: C10H16O
  Exact mass: 152.1201
  Mol weight: 152.23
  Source: Cinnamomum camphora

Efficacy
  Analgesic, Anti-inflammatory, Antipruritic

This drug is d-Camphor (JP19).
KEGG drug D06392

Classification
  Anatomical Therapeutic Chemical (ATC) classification > C CARDIOVASCULAR SYSTEM > C01 CARDIAC THERAPY > C01E OTHER CARDIAC PREPARATIONS > C01EB Other cardiac preparations > C01EB02 Camphora
  Classification of Japanese OTC drugs > Agents for integumentary system > 57 Analgesic, antipruritic, astringent, and anti-inflammatory remedies (incl. gel patches)
  Risk category of Japanese OTC drugs > Third-class OTC drugs > Crude drugs > Camphor
  Crude drugs > Other flowering plants > Lauraceae (laurel family)
  Drugs listed in the Japanese Pharmacopoeia > Chemicals

Comment
  Component of Camphenic (TN), Sulfur and camphor
  In case of crude: Lauraceae (laurel family) Cinnamomum camphora oil
  Same as: C00808
  ATC code: C01EB02
  Chemical structure group: DG00240
  Product (DG00240): D00098<JP>
  Product (mixture): D04840<JP>

Cross-references
  CAS: 464-49-3
  PubChem: 47208049
  ChEBI: 15396
  LigandBox: D06392
  J-GLOBAL: J43.294F
